CRKL: innate immunity interactions
Curated in InnateDB. Organism: Homo sapiens.

- CRKL interacts with CD33 (physical association). pull down, myeloblast, promyelocytic leukemia cell line, PMID 17947393
- CRKL physically interacts with STAT5B (physical interaction). coimmunoprecipitation, B cell, Burkitt lymphoma cell line, PMID 9872990
- IKBKB interacts with CRKL (physical association). anti tag coimmunoprecipitation, epithelial cell, embryonic kidney cell line, PMID 24145029
- STAT5A physically interacts with CRKL (physical interaction). coimmunoprecipitation, B cell, Burkitt lymphoma cell line, PMID 9872990; unspecified method, PMID 9845531; pull down, PMID 9837784